Ligand: Wnt9b
Organism: Mus musculus
Protein name: Protein Wnt-9b

Receptors in cell-cell communication lists:
Lrp5 (Low-density lipoprotein receptor-related protein 5): listed by CellTalkDB, ConnectomeDB2025, NicheNet v1; predicted; PMID 15923619, 22433869
Lrp6 (Low-density lipoprotein receptor-related protein 6): listed by CellTalkDB, ConnectomeDB2025, NicheNet v1; inferred from the human pair; predicted; PMID 20093360
Fzd1+Lrp5: listed by CellChatDB v2, LIANA mouse consensus; WNT signalling; secreted signaling; KEGG: mmu04310; PMID 23209147
Fzd1+Lrp6: listed by CellChatDB v2, LIANA mouse consensus; WNT signalling; secreted signaling; KEGG: mmu04310; PMID 23209147
Fzd10+Lrp5: listed by CellChatDB v2, LIANA mouse consensus; WNT signalling; secreted signaling; KEGG: mmu04310; PMID 23209147
Fzd10+Lrp6: listed by CellChatDB v2, LIANA mouse consensus; WNT signalling; secreted signaling; KEGG: mmu04310; PMID 23209147
Fzd2+Lrp5: listed by CellChatDB v2, LIANA mouse consensus; WNT signalling; secreted signaling; KEGG: mmu04310; PMID 23209147
Fzd2+Lrp6: listed by CellChatDB v2, LIANA mouse consensus; WNT signalling; secreted signaling; KEGG: mmu04310; PMID 23209147
Fzd3+Lrp5: listed by CellChatDB v2, LIANA mouse consensus; WNT signalling; secreted signaling; KEGG: mmu04310; PMID 23209147
Fzd3+Lrp6: listed by CellChatDB v2, LIANA mouse consensus; WNT signalling; secreted signaling; KEGG: mmu04310; PMID 23209147
Fzd4+Lrp5: listed by CellChatDB v2, LIANA mouse consensus; WNT signalling; secreted signaling; KEGG: mmu04310; PMID 23209147
Fzd4+Lrp6: listed by CellChatDB v2, LIANA mouse consensus; WNT signalling; secreted signaling; KEGG: mmu04310; PMID 23209147
Fzd5 (Frizzled-5): listed by CellTalkDB, ConnectomeDB2025; PMID 22833126, 28733458, 30978219
Fzd5+Lrp5: listed by CellChatDB v2, LIANA mouse consensus; WNT signalling; secreted signaling; KEGG: mmu04310; PMID 23209147
Fzd5+Lrp6: listed by CellChatDB v2, LIANA mouse consensus; WNT signalling; secreted signaling; KEGG: mmu04310; PMID 23209147
Fzd6+Lrp5: listed by CellChatDB v2, LIANA mouse consensus; WNT signalling; secreted signaling; KEGG: mmu04310; PMID 23209147
Fzd6+Lrp6: listed by CellChatDB v2, LIANA mouse consensus; WNT signalling; secreted signaling; KEGG: mmu04310; PMID 23209147
Fzd7+Lrp5: listed by CellChatDB v2, LIANA mouse consensus; WNT signalling; secreted signaling; KEGG: mmu04310; PMID 23209147
Fzd7+Lrp6: listed by CellChatDB v2, LIANA mouse consensus; WNT signalling; secreted signaling; KEGG: mmu04310; PMID 23209147
Fzd8+Lrp5: listed by CellChatDB v2, LIANA mouse consensus; WNT signalling; secreted signaling; KEGG: mmu04310; PMID 23209147
Fzd8+Lrp6: listed by CellChatDB v2, LIANA mouse consensus; WNT signalling; secreted signaling; KEGG: mmu04310; PMID 23209147
Fzd9+Lrp5: listed by CellChatDB v2, LIANA mouse consensus; WNT signalling; secreted signaling; KEGG: mmu04310; PMID 23209147
Fzd9+Lrp6: listed by CellChatDB v2, LIANA mouse consensus; WNT signalling; secreted signaling; KEGG: mmu04310; PMID 23209147
Chrna1 (Acetylcholine receptor subunit alpha): listed by NicheNet v1; predicted
Fzd1 (Frizzled-1): listed by OmniPath ligrecextra; stimulation
Fzd10 (Frizzled-10): listed by ConnectomeDB2025; inferred from the human pair; PMID 28733458
Fzd3 (Frizzled-3): listed by NicheNet v1; predicted
Fzd4 (Frizzled-4): listed by ConnectomeDB2025; inferred from the human pair; PMID 28733458
Fzd6 (Frizzled-6): listed by ConnectomeDB2025; inferred from the human pair; PMID 24873871
Fzd8 (Frizzled-8): listed by ConnectomeDB2025; PMID 20093360, 28733458